Pathway: isopentenyl diphosphate biosynthesis via DXP pathway
Organism: Lysinibacillus sphaericus (strain C3-41)

Class: Isoprenoid biosynthesis

Sub-pathway: isopentenyl diphosphate from 1-deoxy-D-xylulose 5-phosphate
Step 1 of 6: 1-deoxy-D-xylulose 5-phosphate reductoisomerase, gene dxr (Bsph_1590), UniProt B1HQZ7, EC 1.1.1.267
  1-deoxy-D-xylulose 5-phosphate + NADPH + H(+) => 2-C-methyl-D-erythritol 4-phosphate + NADP(+) [RHEA:13717]
  Cofactors: Mg(2+), Mn(2+)
  Evidence for the pathway: by sequence model
Step 2 of 6: 2-C-methyl-D-erythritol 4-phosphate cytidylyltransferase, gene ispD (Bsph_4646), UniProt B1HNM7, EC 2.7.7.60
  2-C-methyl-D-erythritol 4-phosphate + CTP + H(+) = 4-CDP-2-C-methyl-D-erythritol + diphosphate [RHEA:13429]
  Evidence for the pathway: by sequence model
Step 4 of 6: 2-C-methyl-D-erythritol 2,4-cyclodiphosphate synthase, gene ispF (Bsph_4645), UniProt B1HNM6, EC 4.6.1.12
  4-CDP-2-C-methyl-D-erythritol 2-phosphate = 2-C-methyl-D-erythritol 2,4-cyclic diphosphate + CMP [RHEA:23864]
  Cofactors: a divalent metal cation
  Function: Involved in the biosynthesis of isopentenyl diphosphate (IPP) and dimethylallyl diphosphate (DMAPP), two major building blocks of isoprenoid compounds. Catalyzes the conversion of 4-diphosphocytidyl-2-C-methyl-D-erythritol 2-phosphate (CDP-ME2P) to 2-C-methyl-D-erythritol 2,4-cyclodiphosphate (ME-CPP) with a corresponding release of cytidine 5-monophosphate (CMP).
  Evidence for the pathway: by sequence model
Step 5 of 6: 4-hydroxy-3-methylbut-2-en-1-yl diphosphate synthase (flavodoxin), gene ispG (Bsph_3646), UniProt B1HSS4, EC 1.17.7.3
  (2E)-4-hydroxy-3-methylbut-2-enyl diphosphate + oxidized [flavodoxin] + H2O + 2 H(+) = 2-C-methyl-D-erythritol 2,4-cyclic diphosphate + reduced [flavodoxin] [RHEA:43604]
  Cofactors: [4Fe-4S] cluster
  Evidence for the pathway: by sequence model
Step 6 of 6: 4-hydroxy-3-methylbut-2-enyl diphosphate reductase, gene ispH (Bsph_3685), UniProt B1HTG5, EC 1.17.7.4
  isopentenyl diphosphate + 2 oxidized [2Fe-2S]-[ferredoxin] + H2O = (2E)-4-hydroxy-3-methylbut-2-enyl diphosphate + 2 reduced [2Fe-2S]-[ferredoxin] + 2 H(+) [RHEA:24488]
  dimethylallyl diphosphate + 2 oxidized [2Fe-2S]-[ferredoxin] + H2O = (2E)-4-hydroxy-3-methylbut-2-enyl diphosphate + 2 reduced [2Fe-2S]-[ferredoxin] + 2 H(+) [RHEA:24825]
  Cofactors: [4Fe-4S] cluster
  Function: Catalyzes the conversion of 1-hydroxy-2-methyl-2-(E)-butenyl 4-diphosphate (HMBPP) into a mixture of isopentenyl diphosphate (IPP) and dimethylallyl diphosphate (DMAPP). Acts in the terminal step of the DOXP/MEP pathway for isoprenoid precursor biosynthesis.
  Evidence for the pathway: by sequence model
